Organism: Mus musculus

Ligands in cell-cell communication lists:
1. Rb1 (Retinoblastoma-associated protein): listed by Ding 2016

Receptor: Smyd2
Protein name: N-lysine methyltransferase SMYD2